A biosynthetic gene cluster
Organism: Mycobacterium tuberculosis H37Rv (NCBI taxon 83332)
Biosynthetic class: NRPS, Type I
Locus: AL123456.3, positions 106734-117539
Annotation: completeness unknown, quality questionable.

Genes, in cluster order
- Rv0097 (CCP42822.1): Possible oxidoreductase. predicted role: biosynthetic, additional; domain order TauD
- fcoT (Rv0098, CCP42823.1): Probable fatty acyl CoA thioesterase type III FcoT
- fadD10 (Rv0099, CCP42824.1): Possible fatty-acid-CoA ligase FadD10 (fatty-acid-CoA synthetase) (fatty-acid-CoA synthase). predicted role: biosynthetic, additional; domain order AMP-binding
- Rv0100 (CCP42825.1): Conserved hypothetical protein. predicted role: biosynthetic, additional; domain order PP-binding
- nrp (Rv0101, CCP42826.1): Probable peptide synthetase Nrp (peptide synthase). predicted role: biosynthetic; domain order AMP-binding - PP-binding - Condensation_LCL - AMP-binding - PCP - TD

Assembly line
Modules named Unk have no recorded position, so they may be out of order or listed twice.
Module Unk01 on fadD10 (NRPS type1): adenylation selecting butyric acid, pentanoic acid, isovaleric acid, hexanoic acid, 2-hexenoic acid, octanoic acid, 2-octenoic acid [ACVS assay; X-ray crystallography; Heterologous expression]
Module Unk02 on nrp (NRPS type1): adenylation selecting lysine [Sequence-based prediction; Homology]
Module Unk03 on nrp (NRPS type1): adenylation selecting phenylalanine [Sequence-based prediction; Homology]

References: PMID 28634299

This cluster makes isonitrile lipopeptides (MIBiG BGC0001627).

Compounds
- isonitrile lipopeptides